Compound: Maritimetin
KEGG compound C08720

Properties
- Formula: C15H10O6
- Exact mass: 286.0477
- Mol weight: 286.24

Classification
- Lipids > PK  Polyketides > PK12 Flavonoids > PK1213 Aurone flavonoids
- Phytochemical compounds > Flavonoids > Flavonoids > Aurones

Cross-references
- CAS: 576-02-3
- PubChem: 10913
- LIPIDMAPS: LMPK12130020
- KNApSAcK: C00008029
- NIKKAJI: J11.540A
